Homoarginine
Homo sapiens, Comparative Toxicogenomics Database, MeSH D006709

Interactions in context:
- SLCO4C1 protein results in increased export of Homoarginine (PMID 30865704)

Effects on cell and tissue processes:
- [Ribavirin affects amino acid metabolic process] which results in increased abundance of Homoarginine, in Lung, Cell Line, Tumor (PMID 36529159)
